MNXR163544: 19-(4-hydroxyphenyl)nonadecanoate:[acyl-carrier protein] ligase (AMP-forming)

Reaction: diphosphate (MNXM11) + AMP (MNXM728294) + 19-(4-Hydroxyphenyl)nonadecanoyl-[acp] (MNXM743676) = 19-(4-hydroxyphenyl)nonadecanoate (MNXM162734) + ATP (MNXM3) + Acyl-carrier protein (MNXM740694)
Not balanced or not checked.
Compounds:
- diphosphate (MNXM11; chebi:33019), HO7P2, charge -3, SMILES [H]OP(=O)([O-])OP(=O)([O-])[O-]
- AMP (MNXM728294; chebi:456215), C10H12N5O7P, charge -2, SMILES NC1=NC=NC2=C1N=CN2[C@@H]1O[C@H](COP(=O)([O-])[O-])[C@@H](O)[C@H]1O
- 19-(4-Hydroxyphenyl)nonadecanoyl-[acp] (MNXM743676; keggC:C21507), C25H41O2S*, charge 0, SMILES [*]SC(=O)CCCCCCCCCCCCCCCCCCC1=CC=C(O)C=C1
- 19-(4-hydroxyphenyl)nonadecanoate (MNXM162734; chebi:91236), C25H41O3, charge -1, SMILES O=C([O-])CCCCCCCCCCCCCCCCCCC1=CC=C(O)C=C1
- ATP (MNXM3; chebi:30616), C10H12N5O13P3, charge -4, SMILES NC1=NC=NC2=C1N=CN2[C@@H]1O[C@H](COP(=O)([O-])OP(=O)([O-])OP(=O)([O-])[O-])[C@@H](O)[C@H]1O
- Acyl-carrier protein (MNXM740694; keggC:C00229), H4S*, charge 0, SMILES [H]S[*]([H])([H])[H]
EC numbers: 6.2.1.51 (4-hydroxyphenylalkanoate adenylyltransferase FadD29)

The same reaction in each source database:
- KEGG R11924 (19-(4-hydroxyphenyl)nonadecanoate:[acyl-carrier protein] ligase (AMP-forming)): ATP + 19-(4-Hydroxyphenyl)nonadecanoate + Acyl-carrier protein <=> AMP + Diphosphate + 19-(4-Hydroxyphenyl)nonadecanoyl-[acp]
